Equation: thyroxine + 3'-phosphoadenylyl sulfate = thyroxine sulfate + adenosine 3',5'-bisphosphate + H(+)
Left side:
- thyroxine [thyroxine zwitterion]: CHEBI:305790; formula C15H11I4NO4, charge 0; SMILES [NH3+]C(Cc1cc(I)c(Oc2cc(I)c(O)c(I)c2)c(I)c1)C(=O)[O-]
- 3'-phosphoadenylyl sulfate [3'-phosphonato-5'-adenylyl sulfate(4−)]: CHEBI:58339; formula C10H11N5O13P2S, charge -4; SMILES Nc1ncnc2c1ncn2[C@@H]1O[C@H](COP(=O)([O-])OS(=O)(=O)[O-])[C@@H](OP(=O)([O-])[O-])[C@H]1O
Right side:
- thyroxine sulfate [thyroxine sulfate(1−)]: CHEBI:58910; formula C15H10I4NO7S, charge -1; SMILES [NH3+]C(Cc1cc(I)c(Oc2cc(I)c(OS(=O)(=O)[O-])c(I)c2)c(I)c1)C(=O)[O-]
- adenosine 3',5'-bisphosphate [adenosine 3',5'-bismonophosphate(4−)]: CHEBI:58343; formula C10H11N5O10P2, charge -4; SMILES Nc1ncnc2c1ncn2[C@@H]1O[C@H](COP(=O)([O-])[O-])[C@@H](OP(=O)([O-])[O-])[C@H]1O
- H(+) [hydron]: CHEBI:15378; formula H, charge 1; SMILES [H+]
Reaction SMILES (left to right): [NH3+]C(CC1=CC(I)=C(OC2=CC(I)=C(O)C(I)=C2)C(I)=C1)C(=O)[O-].NC1=NC=NC2=C1N=CN2[C@@H]1O[C@H](COP(=O)([O-])OS(=O)(=O)[O-])[C@@H](OP(=O)([O-])[O-])[C@H]1O>>[NH3+]C(CC1=CC(I)=C(OC2=CC(I)=C(OS(=O)(=O)[O-])C(I)=C2)C(I)=C1)C(=O)[O-].NC1=NC=NC2=C1N=CN2[C@@H]1O[C@H](COP(=O)([O-])[O-])[C@@H](OP(=O)([O-])[O-])[C@H]1O.[H+]
Status: approved, chemically balanced.

Enzymes curated in Swiss-Prot (5 proteins, 5 organisms):
- Mus musculus (Mouse): Sult6b1 (P0CC03; experimental; PMID:19505954)
- Danio rerio (Zebrafish) (Brachydanio rerio): sult6b1 (F1QYJ6)
- Gorilla gorilla gorilla (Western lowland gorilla): SULT6B1 (Q6WG17; by similarity)
- Homo sapiens (Human): SULT6B1 (Q6IMI4; by similarity)
- Pan troglodytes (Chimpanzee): SULT6B1 (Q6WG18; by similarity)

Literature: PMID:19505954

Enzyme classification: EC 2.8.2.n2, thyroxine sulfotransferase
Cross-references: MetaCyc RXN-10614
Rhea entry RHEA:26422.
